MNXR202422: reaction in the MetaNetX namespace

Reaction: 3 PMF [side 1] + glycyl-L-glutamate [side 1] = 3 PMF [side 2] + glycyl-L-glutamate [side 2]
Mass and charge balanced. Transport between compartments.

The same reaction in each source database:
- Rhea 76175: glycyl-L-glutamate(out) + 3 H(+)(out) = glycyl-L-glutamate(in) + 3 H(+)(in)
